Organism: Xanthomonas oryzae pv. oryzae (strain KACC10331 / KXO85)

Member: Anhydro-N-acetylmuramic acid kinase, gene anmK (XOO0512), UniProt Q5H5K4, EC 2.7.1.170
  1,6-anhydro-N-acetyl-beta-muramate + ATP + H2O = N-acetyl-D-muramate 6-phosphate + ADP + H(+) [RHEA:24952]
  Evidence for the pathway: by sequence model

Pathway: 1,6-anhydro-N-acetylmuramate degradation (amino-sugar metabolism) in Xanthomonas oryzae pv. oryzae (strain KACC10331 / KXO85).
